Automatic matches of the figure's words to Homo sapiens gene names (unchecked): MAP2K4, MAPK8, BRCA1, BRCA2

Caption: The schematic diagram indicating that CBR3-AS1 and JNK1 / MEK4 competitively bind to miR-25-3p, thus regulating MAPK signaling pathway to promote drug resistance of breast cancer cells
Paper: LncRNA CBR3-AS1 regulates of breast cancer drug sensitivity as a competing endogenous RNA through the JNK1/MEK4-mediated MAPK signal pathway. Ming Zhang, et al. J Exp Clin Cancer Res. 2021;40:41. PMC7830819, F6
Pathway figure: Schematic diagram indicating that CBR3-AS1 and JNK1 / MEK4 competitively bind to miR-25-3p, thus regulating MAPK signaling pathway to promote drug resistance of breast cancer cells
